Pathway figure: Schematic model of HSV-1 infection in the RPE
Paper: HSV-1 Infection in Retinal Pigment Epithelial Cells: A Possible Contribution to Age-Related Macular Degeneration. Victoria Belen Ayala-Peña, et al. Viruses. 2025 Aug;17(8). PMC12390676, F2

Caption: A schematic model of HSV-1 infection in the RPE. (A) The viral replication cycle. (B) The viral infection induces ROS (reactive oxygen species). ROS promote NF-κB and β-secretase activation. NF-κB translocation to the nucleus induces IL-6 synthesis and increases the synthesis of β-secretase. This enzyme cleaves APP (amyloid peptide), and Aβ is released. HSV-1 replicates in the RPE cell, and then the viruses are released. Solid line: pathway present in RPE. Dashed line: possible pathway for β-secretase activation
